Relations between molecules in a Homo sapiens pathway from NCI Pathway Interaction Database.
These relations were computed from reaction records, so a cited paper may support only one of the underlying steps.

cholesterol affects GPC3, PTCH1, SHH.
FURIN changes the state of GPC3 [PMID 14610063, 15474033, 20926566, 21068237, 21325420, 32362314 and 15 more].
GPC3 changes the state of DKK1 [PMID 14610063, 15537637, 18404367].
GPC3 controls phosphorylation of MAPK8, MAPK9 [PMID 14610063, 15537637, 18404367].
Found in complexes with one another: GPC3, SHH.
Found in complexes with one another: PTCH1, SHH.

Genes (7): DKK1, FURIN, GPC3, MAPK8, MAPK9, PTCH1, SHH
Small molecules (1): cholesterol

Pathway: Glypican 3 network